Phosphoproteins down-regulated in PCP and PCPPPI compared to Sal and SalPPI, respectively, which were significantly enriched in LTP signaling pathway
Global quantitative analysis of phosphorylation underlying phencyclidine signaling and sensorimotor gating in the prefrontal cortex. Daniel B. McClatchy, et al. Mol Psychiatry. 2016 Feb;21(2):205-215. PMC4605830, F3

Phosphoproteins down-regulated in PCP and PCPPPI compared to Sal and SalPPI, respectively, which were significantly enriched in LTP signaling pathway. The blue phosphoproteins were down-regulated in PCPPPI, the red phosphoproteins were down-regulated in PCP, and the green phosphoproteins were down-regulated in both PCP and PCPPPI rats. Uncolored proteins were not quantified in our study. The solid lines represent direct relationship have been reported and the dashed lines represent relationships inferred from the literature based on the relationships of proteins from the same family.

Text mining of the figure suggests these Homo sapiens genes: GRIN2B, GRIN1, MAP2K1, PRKCB, PRKCE, CAMK2A, PRKCG, ARC, CAMK2B, PLCH2, CAMK2G, MAP2, ITPR1, CREBBP, FMR1
